A KEGG module

Required orthologs, block by block
Step 1: TetR/AcrR family transcriptional regulator, mexJK operon transcriptional repressor (mexL, K18301)
Step 2: complex of membrane fusion protein, multidrug efflux system (mexJ, K18302) + multidrug efflux pump (mexK, K18303) + optionally outer membrane protein, multidrug efflux system (oprM, emhC, K18139)

Logical definition
K18301 K18302+K18303-K18139

Organisms with the complete set
- 510 genomes: Bacteria 509, Other 1
- Including Xanthomonas bundabergensis, Stenotrophomonas maltophilia K279a, Stenotrophomonas maltophilia R551-3, Stenotrophomonas maltophilia JV3, Stenotrophomonas maltophilia D457, Stenotrophomonas forensis

This module is Multidrug resistance, efflux pump MexJK-OprM.
KEGG module M00642
Class: Signature modules > Gene set > Drug resistance

References
- Chuanchuen R et al. The MexJK efflux pump of Pseudomonas aeruginosa requires OprM for antibiotic efflux but not for efflux of triclosan. J Bacteriol 184:5036-44 (2002) doi:10.1128/JB.184.18.5036-5044.2002
- Depardieu F et al. Modes and modulations of antibiotic resistance gene expression. Clin Microbiol Rev 20:79-114 (2007) doi:10.1128/CMR.00015-06
